Raclopride
Homo sapiens, Comparative Toxicogenomics Database, MeSH D020891

Raclopride results in decreased expression of mRNA:
- CRH (PMID 16205782)

Raclopride binds to:
- DRD2 (PMID 15010698)

Raclopride binds to protein:
- DRD2 (PMID 18058087)

Interactions in context:
- Clozapine promotes the reaction [Raclopride promotes the reaction [Dopamine promotes the reaction [AGT protein results in increased secretion of Aldosterone]]] (PMID 11549694)
- Raclopride inhibits the reaction [Dopamine promotes the reaction [AGT protein results in increased secretion of Aldosterone]] (PMID 11549694)
- Raclopride promotes the reaction [Dopamine promotes the reaction [AGT protein results in increased secretion of Aldosterone]] (PMID 11549694)
- Cocaine affects the reaction [Raclopride binds to DRD2] (PMID 15010698)
- [Dopamine co-treated with Raclopride] promotes the reaction [Dopamine binds to DRD2 protein] (PMID 19439595)
